MNXR199003: salicylate:holo-[non-ribosomal peptide synthase] ligase

Reaction: diphosphate (MNXM11) + Salicyl-[peptidyl-carrier protein] (MNXM1562488) + AMP (MNXM728294) = Peptidyl-carrier protein (MNXM162583) + ATP (MNXM3) + salicylate (MNXM730078)
Not balanced or not checked.
Compounds:
- diphosphate (MNXM11; chebi:33019), HO7P2, charge -3, SMILES [H]OP(=O)([O-])OP(=O)([O-])[O-]
- Salicyl-[peptidyl-carrier protein] (MNXM1562488; keggC:C22394), C7H5O2S*, charge 0, SMILES [*]SC(=O)C1=C(O)C=CC=C1
- AMP (MNXM728294; chebi:456215), C10H12N5O7P, charge -2, SMILES NC1=NC=NC2=C1N=CN2[C@@H]1O[C@H](COP(=O)([O-])[O-])[C@@H](O)[C@H]1O
- Peptidyl-carrier protein (MNXM162583; keggC:C21097), H4S*, charge 0, SMILES [H]S[*]([H])([H])[H]
- ATP (MNXM3; chebi:30616), C10H12N5O13P3, charge -4, SMILES NC1=NC=NC2=C1N=CN2[C@@H]1O[C@H](COP(=O)([O-])OP(=O)([O-])OP(=O)([O-])[O-])[C@@H](O)[C@H]1O
- salicylate (MNXM730078; chebi:30762), C7H5O3, charge -1, SMILES O=C([O-])C1=C(O)C=CC=C1
EC numbers: 6.2.1.61 (salicylate--[aryl-carrier protein] ligase)

The same reaction in each source database:
- KEGG R12805 (salicylate:holo-[non-ribosomal peptide synthase] ligase): ATP + Salicylate + Peptidyl-carrier protein <=> AMP + Diphosphate + Salicyl-[peptidyl-carrier protein]
